# Thozalinone (USAN)
KEGG drug D06115
Also called: Tozalinone (INN)

Properties:
* Formula: C11H12N2O2
* Exact mass: 204.0899
* Mol weight: 204.22

Efficacy:
* Antidepressant

Cross-references:
* CAS: 655-05-0
* PubChem: 47207773
* LigandBox: D06115
* J-GLOBAL: J7.079C
